Reaction: a 4-saturated-(3S)-3-hydroxyacyl-CoA = a (3E)-enoyl-CoA + H2O
Not balanced or not checked.
Compounds:
- a 4-saturated-(3S)-3-hydroxyacyl-CoA (MNXM729188; chebi:137480), C25H37N7O18P3S*, charge -4, SMILES [*]C[C@H](O)CC(=O)SCCNC(=O)CCNC(=O)[C@H](O)C(C)(C)COP(=O)([O-])OP(=O)([O-])OC[C@H]1O[C@@H](N2C=NC3=C2N=CN=C3N)[C@H](O)[C@@H]1OP(=O)([O-])[O-]
- a (3E)-enoyl-CoA (MNXM96402; chebi:58521), C25H35N7O17P3S*, charge -4, SMILES [*]/C=C/CC(=O)SCCNC(=O)CCNC(=O)[C@H](O)C(C)(C)COP(=O)([O-])OP(=O)([O-])OC[C@H]1O[C@@H](N2C=NC3=C2N=CN=C3N)[C@H](O)[C@@H]1OP(=O)([O-])[O-]
- H2O (WATER; mnx:WATER), H2O, charge 0, SMILES [H]O[H]

The same reaction in each source database:
- Rhea: a 4-saturated-(3S)-3-hydroxyacyl-CoA = a (3E)-enoyl-CoA + H2O

Names: enoyl-CoA hydratase
EC numbers: 4.2.1.17 (enoyl-CoA hydratase)
Source identifiers: Rhea 20724
MetaNetX MNXR166105
